# small regulatory RNA GlmY
KEGG ortholog K15841
Symbol: glmY

Pathways
* Two-component system (map02020)

Functional classification
* KEGG Orthology (KO) > Brite Hierarchies > Protein families: genetic information processing > Messenger RNA biogenesis
* KEGG Orthology (KO) > Brite Hierarchies > RNA family > Non-coding RNAs
* Messenger RNA biogenesis > Prokaryotic type > Bacterial mRNA degradation factors > Other RNA degradation factors > Bacterial Small RNA Regulators
* Non-coding RNAs > Other RNA > Unclassified

Genes in model organisms
* Escherichia coli K-12 MG1655: glmY

References
* Reichenbach B et al. Dual control by perfectly overlapping sigma 54- and sigma 70- promoters adjusts small RNA GlmY expression to different environmental signals. Mol Microbiol 74:1054-70 (2009) doi:10.1111/j.1365-2958.2009.06918.x
